MNXR195347: indoleamine 2,3-dioxygenase

Reaction: Enzyme-ferric Fe(III) heme-Tryptophan complex + cyanide = Enzyme-ferric Fe(III) heme-Cyanide-Tryptophan complex
Not balanced or not checked.
EC numbers: 1.13.11.52 (indoleamine 2,3-dioxygenase)

The same reaction in each source database:
- SABIO-RK 15995: Cyanide + Enzyme-ferric Fe(III) heme-Tryptophan complex = Enzyme-ferric Fe(III) heme-Cyanide-Tryptophan complex
